Pathway: glycolate biosynthesis
Organism: Salmonella typhimurium (strain LT2 / SGSC1412 / ATCC 700720)

Class: Organic acid metabolism

Sub-pathway: glycolate from 2-phosphoglycolate
Step 1 of 1: Phosphoglycolate phosphatase, gene gph (STM3482), UniProt Q8ZLK5, EC 3.1.3.18
  2-phosphoglycolate + H2O = glycolate + phosphate [RHEA:14369]
  Cofactors: Mg(2+), chloride
  Evidence for the pathway: by sequence model
